LONP1: pathway-derived functional interactions
Reactome functional interaction network. Organism: Homo sapiens.

- LONP1 is acted on by [expression control] USF1.
- LONP1 is functionally linked, without direction, to [same complex, shared input] ACAD8, ACADSB, ACAT1, ACO2, ACOT2, ALDH18A1, ALDH1B1, ALDH2, ARG2, ATP5F1A, ATP5F1B, ATP5F1C, ATP5MG, ATP5PD, ATP5PF, ATP5PO, COX5B, CS, DBT, ECH1, ECI1, FECH, FH, GLUD1, HADH, HMGCS2, HSD17B10, HSPA9, HSPD1, IARS2, LDHD, MDH2, ME2, MRPL12, MRPL32, MRPS10, MRPS2, NADK2, NDUFA2, NDUFS1, NDUFV1, NDUFV3, OGDH, OXCT1, OXSM, PCCB, PDHB, PDK1, PMPCA, SHMT2, SLC25A5, SLC25A6, SSBP1, STAR, TFAM, TWNK, UQCRC2, UQCRQ.